MNXR194031: reaction in the MetaNetX namespace

Reaction: S-methyl-L-cysteine [side 1] + H(+) [side 1] + ADP [side 1] + phosphate [side 1] = S-methyl-L-cysteine [side 2] + ATP [side 1] + H2O [side 1]
Mass and charge balanced. Transport between compartments.
Compounds:
- S-methyl-L-cysteine (MNXM1372308; chebi:133545), C4H9NO2S, charge 0, SMILES CSC[C@H]([NH3+])C(=O)[O-]
- H(+) (MNXM1; mnx:PROTON), H, charge 1, SMILES [H+]
- ADP (MNXM40333; chebi:456216), C10H12N5O10P2, charge -3, SMILES NC1=NC=NC2=C1N=CN2[C@@H]1O[C@H](COP(=O)([O-])OP(=O)([O-])[O-])[C@@H](O)[C@H]1O
- phosphate (MNXM9; chebi:43474), HO4P, charge -2, SMILES [H]OP(=O)([O-])[O-]
- ATP (MNXM3; chebi:30616), C10H12N5O13P3, charge -4, SMILES NC1=NC=NC2=C1N=CN2[C@@H]1O[C@H](COP(=O)([O-])OP(=O)([O-])OP(=O)([O-])[O-])[C@@H](O)[C@H]1O
- H2O (WATER; mnx:WATER), H2O, charge 0, SMILES [H]O[H]

The same reaction in each source database:
- MetaCyc TRANS-RXN-456: S-methyl-L-cysteine [outside] + ATP [inside] + H2O [inside] => S-methyl-L-cysteine [inside] + ADP [inside] + phosphate [inside] + H+ [inside]
